EC 1.14.12.11: toluene dioxygenase (BRENDA) (part 2 of 3)
Reaction: Toluene + NADH + H+ + O2 = (1S,2R)-3-Methylcyclohexa-3,5-diene-1,2-diol + NAD+
Substrates and products in Pseudomonas putida: TodT-P is the active form of the response regulator that induces RNA polymerase to transcribe from the PtodX promoter [Lacal 2008]; 3-(propan-2-yl)benzene-1,2-diol + NADH + H+ + O2 -> (4R,5S)-4,5-dihydroxy-3-(propan-2-yl)cyclohex-2-en-1-one + NAD+ (product: alkyl-substituted cyclohexenone cis-diols are formed as the most significant metabolites prior to extraction. In addition to the cyclohexenone cis-diols, (4R,5S)-4,5-dihydroxy-3-(propan-2-yl)cyclohex-2-en-1-one, and triols, (1R,2S,4R)-6-(propan-2-yl)cyclohex-5-ene-1,2,4-triol, are obtained from biotransformation of the phenol parent compound in strain UV4 cultures) [Boyd 2011]; 3-(trifluoromethyl)benzene-1,2-diol + NADH + H+ + O2 -> (4R,5S)-4,5-dihydroxy-3-(trifluoromethyl)cyclohex-2-en-1-one + NAD+ (product: alkyl-substituted cyclohexenone cis-diols are formed as the most significant metabolites prior to extraction. In addition to the cyclohexenone cis-diols, (4R,5S)-4,5-dihydroxy-3-(trifluoromethyl)cyclohex-2-en-1-one, and triols, (1R,2S,4R)-6-(trifluoromethyl)cyclohex-5-ene-1,2,4-triol, are obtained from biotransformation of the phenol parent compound in strain UV4 cultures) [Boyd 2011]; 3-ethylbenzene-1,2-diol + NADH + H+ + O2 -> (4R,5S)-3-ethyl-4,5-dihydroxycyclohex-2-en-1-one + NAD+ (product: alkyl-substituted cyclohexenone cis-diols are formed as the most significant metabolites prior to extraction. In addition to the cyclohexenone cis-diols, (4R,5S)-3-ethyl-4,5-dihydroxycyclohex-2-en-1-one, and triols, (1R,2S,4R)-6-ethylcyclohex-5-ene-1,2,4-triol, are obtained from biotransformation of the phenol parent compound in strain UV4 cultures) [Boyd 2011]; 3-iodobenzene-1,2-diol + NADH + H+ + O2 -> (4S,5S)-4,5-dihydroxy-3-iodocyclohex-2-en-1-one + NAD+ (product: alkyl-substituted cyclohexenone cis-diols are formed as the most significant metabolites prior to extraction) [Boyd 2011]; 3-methylbenzene-1,2-diol + NADH + H+ + O2 -> (4R,5S)-4,5-dihydroxy-3-methylcyclohex-2-en-1-one + NAD+ (product: alkyl-substituted cyclohexenone cis-diols are formed as the most significant metabolites prior to extraction) [Boyd 2011]; 3-tert-butylbenzene-1,2-diol + NADH + H+ + O2 -> (4R,5S)-3-tert-butyl-4,5-dihydroxycyclohex-2-en-1-one + NAD+ (product: alkyl-substituted cyclohexenone cis-diols are formed as the most significant metabolites prior to extraction. In addition to the cyclohexenone cis-diols, (4R,5S)-3-tert-butyl-4,5-dihydroxycyclohex-2-en-1-one, and triols, (1R,2S,4R)-6-tert-butylcyclohex-5-ene-1,2,4-triol, are obtained from biotransformation of the phenol parent compound in strain UV4 cultures) [Boyd 2011]
Substrates and products in Pseudomonas putida: biphenyl-2,3-diol + NADH + H+ + O2 -> (4R,5S)-4,5-dihydroxy-3-phenylcyclohex-2-en-1-one + NAD+ (product: alkyl-substituted cyclohexenone cis-diols are formed as the most significant metabolites prior to extraction. In addition to the cyclohexenone cis-diols, (4R,5S)-4,5-dihydroxy-3-phenylcyclohex-2-en-1-one, and triols, (1R,2S,4R)-6-phenylcyclohex-5-ene-1,2,4-triol, are obtained from biotransformation of the phenol parent compound in strain UV4 cultures) [Boyd 2011]; dioxygenase-catalysed cis-dihydroxylation of meta-substituted phenols to yield cyclohexenone cis-diol and derived enantiopure cis-triol metabolites, overview. Formation of enantiopure cyclohexenone cis-diol metabolites and binding interactions of the m-phenol substrates at the active site of toluene dioxygenase, overview. Product analysis by NMR [Boyd 2011]; cis-1,2-dichloroethene + NADH + H+ + O2 -> ? + NAD+ [Clingenpeel 2012]; trichloroethene + NADH + H+ + O2 -> ? + NAD+ [Clingenpeel 2012]; 2-chloroaniline + NADH + H+ + O2 -> ? + NAD+ (degradation rates in decreasing order: 4-chloroaniline, 3-chloroaniline, 2-chloroaniline, 3,4-dichloroaniline) [Nitisakulkan 2013]; 3,4-dichloroaniline + NADH + H+ + O2 -> ? + NAD+ (degradation rates in decreasing order: 4-chloroaniline, 3-chloroaniline, 2-chloroaniline, 3,4-dichloroaniline) [Nitisakulkan 2013]; 3-chloroaniline + NADH + H+ + O2 -> ? + NAD+ (degradation rates in decreasing order: 4-chloroaniline, 3-chloroaniline, 2-chloroaniline, 3,4-dichloroaniline) [Nitisakulkan 2013]; 4-chloroaniline + NADH + H+ + O2 -> 4-chlorocatechol + 2-amino-5-chlorophenol + NAD+ (degradation rates in decreasing order: 4-chloroaniline, 3-chloroaniline, 2-chloroaniline, 3,4-dichloroaniline; product: toluene dioxygenase catalyzes both 1,2- and 2,3-dioxygenation of 4-chloroaniline) [Nitisakulkan 2013]; no substrate: 3,5-dichloroaniline [Nitisakulkan 2013]; 1,3-dinitrobenzene + NADH + H+ + O2 -> ? [Vila 2017]; bromobenzene + NADH + H+ + O2 -> cis-(1S,2S)-3-bromocyclohexa-3,5-diene-1,2-diol + NAD+ [Vila 2017]; indene + NADH + H+ + O2 -> cis-(1S,2R)-indandiol + (1S)-indenol + NAD+ [Vila 2017]; propylbenzene + NADH + H+ + O2 -> cis-(1S,2R)-3-propylcyclohexa-3,5-diene-1,2-diol + cis-(1S,2R)-3-[(1R)-1-hydroxypropyl]cyclohexa-3,5-diene-1,2-diol + NAD+ [Vila 2017]; styrene + NADH + H+ + O2 -> cis-2,3-dihydroxy-1-vinylcyclohexa-4,6-diene + (R)1-phenyl-1,2-ethanediol + NAD+ [Vila 2017]; benzaldoxime + NADH + H+ + O2 -> ? [Vila 2016a]; benzamide iminol + NADH + H+ + O2 -> ? [Vila 2016a]
Substrates and products in Pseudomonas putida: benzyl azide + NADH + H+ + O2 -> benzonitrile + NAD+ + ? [Vila 2016a]; 2-chloroaniline + NADH + H+ + O2 -> ? [Nitisakulkan 2014]; 3,4-dichloroaniline + NADH + H+ + O2 -> ? [Nitisakulkan 2014]; 3-chloroaniline + NADH + H+ + O2 -> ? [Nitisakulkan 2014]; 4-chloroaniline + NADH + H+ + O2 -> 4-chlorocatechol + 2-amino-5-chlorophenol + NAD+ [Nitisakulkan 2014]; no activity with 3,5-dichloroaniline [Nitisakulkan 2014]; 2-cresol + NADH + H+ + O2 -> (1S,2R)-3-methylcyclohexa-3,5-diene-1,2,4-triol + (2R)-6-methylcyclohexa-3,5-diene-1,1,2-triol + NAD+ (poor substrate) [Hoering 2016]; 3-cresol + NADH + H+ + O2 -> (1R,2S)-6-methylcyclohexa-3,5-diene-1,2,4-triol + (2S)-3-methylcyclohexa-3,5-diene-1,1,2-triol + NAD+ [Hoering 2016]; 3-methoxyphenol + NADH + H+ + O2 -> (1S,2S)-6-methoxycyclohexa-3,5-diene-1,2,4-triol + (2S)-3-methoxycyclohexa-3,5-diene-1,1,2-triol + NAD+ [Hoering 2016]; 3-phenylphenol + NADH + H+ + O2 -> (2R,3S)-2,3-dihydro[1,1'-biphenyl]-2,3,5-triol + (2S)-[1,1'-biphenyl]-2,3,3(2H)-triol + NAD+ [Hoering 2016]; 4-cresol + NADH + H+ + O2 -> (1R,2R)-6-methylcyclohexa-3,5-diene-1,2,3-triol + (2S)-4-methylcyclohexa-3,5-diene-1,1,2-triol + NAD+ [Hoering 2016]; phenol + NADH + H+ + O2 -> (1S,2R)-cyclohexa-3,5-diene-1,2,4-triol + (2S)-cyclohexa-3,5-diene-1,1,2-triol + NAD+ [Hoering 2016]; (4S,5S,6S)-4,5-dihydroxy-6-methoxycyclohex-2-enone + NADH + H+ + O2 -> (2S,3S,4S)-3,4-dihydroxy-2-methoxycyclohexanone + NAD+ [Boyd 2015]; 2-methoxyphenol + NADH + H+ + O2 -> (4S,5S)-4,5-dihydroxy-2-methoxycyclohex-2-enone + NAD+ [Boyd 2015]; 3-methoxyphenol + NADH + H+ + O2 -> (4S,5S)-4,5-dihydroxy-3-methoxycyclohex-2-enone + NAD+ [Boyd 2015]; allyl 2-bromobenzoate + NADH + H+ + O2 -> prop-2-en-1-yl (3S,4S)-2-bromo-3,4-dihydroxycyclohexa-1,5-diene-1-carboxylate + allyl (5S,6R)-5,6-dihydroxy-2-bromocyclohex-1,3-dienecarboxylate + NAD+ [Froese 2014]; allyl 2-chlorobenzoate + NADH + H+ + O2 -> prop-2-en-1-yl (3S,4S)-2-chloro-3,4-dihydroxycyclohexa-1,5-diene-1-carboxylate + allyl (5S,6R)-5,6-dihydroxy-2-chlorocyclohex-1,3-dienecarboxylate + NAD+ [Froese 2014]; allyl 2-fluorobenzoate + NADH + H+ + O2 -> prop-2-en-1-yl (3S,4S)-2-fluoro-3,4-dihydroxycyclohexa-1,5-diene-1-carboxylate + allyl (5S,6R)-5,6-dihydroxy-2-fluorocyclohex-1,3-dienecarboxylate + NAD+ [Froese 2014]; allyl 2-iodobenzoate + NADH + H+ + O2 -> prop-2-en-1-yl (3S,4S)-3,4-dihydroxy-2-iodocyclohexa-1,5-diene-1-carboxylate + allyl (5S,6R)-5,6-dihydroxy-2-iodocyclohex-1,3-dienecarboxylate + NAD+ [Froese 2014]
Substrates and products in Pseudomonas putida: ethyl 2-bromobenzoate + NADH + H+ + O2 -> ethyl (3S,4S)-2-bromo-3,4-dihydroxycyclohexa-1,5-diene-1-carboxylate + ethyl (5S,6R)-5,6-dihydroxy-2-bromocyclohex-1,3-dienecarboxylate + NAD+ [Froese 2014]; ethyl 2-chlorobenzoate + NADH + H+ + O2 -> ethyl (3S,4S)-2-chloro-3,4-dihydroxycyclohexa-1,5-diene-1-carboxylate + ethyl (5S,6R)-5,6-dihydroxy-2-chlorocyclohex-1,3-dienecarboxylate + NAD+ [Froese 2014]; ethyl 2-fluorobenzoate + NADH + H+ + O2 -> ethyl (3S,4S)-2-fluoro-3,4-dihydroxycyclohexa-1,5-diene-1-carboxylate + ethyl (5S,6R)-5,6-dihydroxy-2-fluorocyclohex-1,3-dienecarboxylate + NAD+ [Froese 2014]; ethyl 2-iodobenzoate + NADH + H+ + O2 -> ethyl (3S,4S)-3,4-dihydroxy-2-iodocyclohex-1,5-dienecarboxylate + ethyl (5S,6R)-5,6-dihydroxy-2-iodocyclohex-1,3-dienecarboxylate + NAD+ [Froese 2014]; methyl 2-bromobenzoate + NADH + H+ + O2 -> methyl (3S,4S)-2-bromo-3,4-dihydroxycyclohexa-1,5-diene-1-carboxylate + methyl (5S,6R)-2-bromo-5,6-dihydroxycyclohexa-1,3-diene-1-carboxylate + NAD+ [Froese 2014]; methyl 2-chlorobenzoate + NADH + H+ + O2 -> methyl (3S,4S)-2-chloro-3,4-dihydroxycyclohexa-1,5-diene-1-carboxylate + methyl (5S,6R)-2-chloro-5,6-dihydroxycyclohexa-1,3-diene-1-carboxylate + NAD+ [Froese 2014]; methyl 2-fluorobenzoate + NADH + H+ + O2 -> methyl (3S,4S)-2-fluoro-3,4-dihydroxycyclohexa-1,5-diene-1-carboxylate + methyl (5S,6R)-5,6-dihydroxy-2-fluorocyclohexa-1,3-dienecarboxylate + NAD+ [Froese 2014]; methyl 2-iodobenzoate + NADH + H+ + O2 -> methyl (3S,4S)-3,4-dihydroxy-2-iodocyclohexa-1,5-diene-1-carboxylate + methyl (5S,6R)-5,6-dihydroxy-2-iodocyclohexa-1,3-diene-1-carboxylate + NAD+ [Froese 2014]; n-propyl 2-bromobenzoate + NADH + H+ + O2 -> propyl (3S,4S)-2-bromo-3,4-dihydroxycyclohexa-1,5-diene-1-carboxylate + propyl (5S,6R)-2-bromo-5,6-dihydroxycyclohexa-1,3-diene-1-carboxylate + NAD+ [Froese 2014]; n-propyl 2-chlorobenzoate + NADH + H+ + O2 -> propyl (3S,4S)-2-chloro-3,4-dihydroxycyclohexa-1,5-diene-1-carboxylate + propyl (5S,6R)-2-chloro-5,6-dihydroxycyclohexa-1,3-diene-1-carboxylate + NAD+ [Froese 2014]; n-propyl 2-fluorobenzoate + NADH + H+ + O2 -> propyl (3S,4S)-2-fluoro-3,4-dihydroxycyclohexa-1,5-diene-1-carboxylate + n-propyl (5S,6R)-5,6-dihydroxy-2-fluorocyclohex-1,3-dienecarboxylate + NAD+ [Froese 2014]; n-propyl 2-iodobenzoate + NADH + H+ + O2 -> propyl (3S,4S)-3,4-dihydroxy-2-iodocyclohexa-1,5-diene-1-carboxylate + propyl (5S,6R)-5,6-dihydroxy-2-iodocyclohexa-1,3-diene-1-carboxylate + NAD+ [Froese 2014]
Substrates and products in Pseudomonas putida: propargyl 2-bromobenzoate + NADH + H+ + O2 -> prop-2-yn-1-yl (3S,4S)-2-bromo-3,4-dihydroxycyclohexa-1,5-diene-1-carboxylate + propargyl (5S,6R)-5,6-dihydroxy-2-bromocyclohex-1,3-dienecarboxylate + NAD+ [Froese 2014]; propargyl 2-chlorobenzoate + NADH + H+ + O2 -> prop-2-yn-1-yl (3S,4S)-2-chloro-3,4-dihydroxycyclohexa-1,5-diene-1-carboxylate + propargyl (5S,6R)-5,6-dihydroxy-2-chlorocyclohex-1,3-dienecarboxylate + NAD+ [Froese 2014]; propargyl 2-fluorobenzoate + NADH + H+ + O2 -> prop-2-yn-1-yl (3S,4S)-2-fluoro-3,4-dihydroxycyclohexa-1,5-diene-1-carboxylate + propargyl (5S,6R)-5,6-dihydroxy-2-fluorocyclohex-1,3-dienecarboxylate + NAD+ [Froese 2014]; propargyl 2-iodobenzoate + NADH + H+ + O2 -> prop-2-yn-1-yl (3S,4S)-3,4-dihydroxy-2-iodocyclohexa-1,5-diene-1-carboxylate + propargyl (5S,6R)-5,6-dihydroxy-2-iodocyclohex-1,3-dienecarboxylate + NAD+ [Froese 2014]
Cofactors in Pseudomonas putida: FAD (NADH-ferredoxinTOL reductase component is a flavoprotein that contains one mol of FAD per mol of enzyme. Km: 2.5 nM) [Subramanian 1981]; NADH (NADH-ferredoxinTOL reductase component) [Subramanian 1981]; NADPH (NADPH is inactive) [Subramanian 1981]; NADH [Subramanian 1979, Wackett 1988, Yeh 1977, Zylstra 1989a, Stephens 1989, Zylstra 1989b, Subramanian 1985, Zylstra 1988, Wackett 1990, Lange 1997, Jiang 1999, Lynch 1996, Jiang 1996, Leahy 1997, Lee 1995, Li 1992, Resnick 1994, Bui 2001, Boyd 1998, Bowers 1999, Sakamoto 2001, Bagneris 2005, Xu 2003, Ni 2005, Kim 2003]; NADH [Boyd 2003a, Boyd 2003b, Lee 2005, Boyd 2006, Boyd 2007a, Ramos-Gonzalez 2003, Morono 2004, Shingleton 2001, Lovanh 2004, Woo 2000, Zhang 2000, Boyd 2009, Vila 2017, Vila 2016a, Nitisakulkan 2014, Vila 2016b, Hoering 2016, Boyd 2015, Froese 2014]; FAD (NADH-ferredoxinTOL reductase component contains 1 mol of noncovalently bound FAD per mol of protein) [Wackett 1990]; NADPH [Li 1992]
Metals and ions in Pseudomonas putida: Fe2+ (required) [Subramanian 1979, Yeh 1977]; Iron (iron-sulfur protein contains 2 gatom of iron and 2 gatom of acid-labile sulfur per mol of protein) [Subramanian 1979]; Iron (ferredoxinTOL component of the toluene dioxygenase contains 2 gatoms each of iron and acid-labile sulfur which appear to be organized as a single [2Fe-2S]cluster) [Subramanian 1985]; Iron (the oxygenase component contains 4-6 iron atoms per holoenzyme, the ferredoxin component contains one [2Fe-s2S] cluster of the Rieske type) [Wackett 1990]; Iron enzyme requires mononuclear iron for activity [Jiang 1996]; Fe2+ (contains a [2Fe-2S] cluster) [Bagneris 2005]; Iron (the catalytic subunit contains a Rieske [2Fe2S] cluster and mononuclear iron at the active site. The iron is not strongly bound and is easily removed during enzyme purification) [Friemann 2009]
Inhibitors (-) in Pseudomonas putida: acetate (inhibits by hindering the tod gene expression) [Lovanh 2004]; ethanol (inhibits by hindering the tod gene expression) [Lovanh 2004]; phenol (competitive inhibition) [Lovanh 2004]
KM in Pseudomonas putida: Km-values of the NADH-ferredoxinTOL reductase component: 0.0046 mM for cytochrome and 0.0105 mM for NADH [Subramanian 1981]; thermodynamic characterization of the molecular interactions between TodT and the C-TodT protein with individual TodT boxes [Lacal 2008]
Specific activity in Pseudomonas putida: 0.0075 µmol/min/mg [Subramanian 1979]; 2.46 µmol/min/mg (units per mg of alpha-subunit of oxygenase) [Jiang 1999]; 2.58 µmol/min/mg [Lynch 1996]; 0.045 µmol/min/mg (with benzene as substrate) [Bagneris 2005]; 0.054 µmol/min/mg (with ethylbenzene as substrate) [Bagneris 2005]; 0.056 µmol/min/mg (with toluene as substrate) [Bagneris 2005]
Function in Pseudomonas putida: metabolism (TodS and TodT proteins form a highly specific two-component regulatory system that controls the expression of genes involved in the degradation of toluene, benzene, and ethylbenzene via the toluene dioxygenase pathway) [Lacal 2008]; metabolism (the TodS/TodT two-component system of Pseudomonas putida regulates the expression of the toluene dioxygenase, tod, operon for the metabolism of toluene, benzene, and ethylbenzene, overview. The TodT protein is the cognate response regulator that activates transcription of the toluene dioxygenase, TOD, pathway genes at the PtodX promoter, expression from PtodS is under catabolite control, detailed overview) [Busch 2010]; metabolism (the enzyme is involved in aromatic hydroxylation and mineralization pathways converting arenes into cis-dihydrodiols, overview) [Boyd 2011]; physiological function (expression of genes encoding toluene dioxygenase complex todC1C2BA in Escherichia coli results in the ability to degrade 4-chloroaniline) [Nitisakulkan 2013]; metabolism (the native glycerol dehydrogenase in Escherichia coli is identified as the main responsible enzyme for catechol generation) [Wissner 2021]
Expression in Pseudomonas putida: down-regulated (the todST operon is transcribed from a main promoter and that the +1 initiation point is located 31 nucleotides upstream from the A of the first ATG codon and is preceded by a -10/-35 canonical promoter. Expression from PtodS is under catabolite control, and in cells growing with glucose, the level of expression from this promoter is reduced, which in turn translates to low levels of the TodS/TodT regulators and results in a decrease of transcription from the PtodX promoter. The main underlying regulatory mechanisms of the tod structural genes are at the levels of catabolite repression control from PtodS and transcription activation, mediated by the TodT response regulator through a regulatory cascade in which the effector enhances autophosphorylation of TodS by ATP, with subsequent transphosphorylation of TodT) [Busch 2010]
Source tissue in Pseudomonas putida: biofilm [Woo 2000]
Post-translational modification in Pseudomonas putida: phosphoprotein (TodS exhibits basal autophosphorylation activity that increases in the presence of toluene and is translated as an increase in the rate of transphosphorylation of TodT, TodT phosphorylation occurs only with the folded protein by the TodS sensor kinase, binding site analysis, overview) [Lacal 2008]
Variants in Pseudomonas putida: D219A mutation at alpha-subunit of oxygenase component completely abolishes toluene dioxygenase activity, mutation completely eliminates formation of cis-toluene dihydrodiol [Jiang 1996]; E214A mutation at alpha-subunit of oxygenase component completely abolishes toluene dioxygenase activity, mutation completely eliminates formation of cis-toluene dihydrodiol [Jiang 1996]; H222A mutation at alpha-subunit of oxygenase component completely abolishes toluene dioxygenase activity, mutation completely eliminates formation of cis-toluene dihydrodiol [Jiang 1996]; H228A mutation at alpha-subunit of oxygenase component completely abolishes toluene dioxygenase activity, mutation completely eliminates formation of cis-toluene dihydrodiol [Jiang 1996]; Y221A mutation at alpha-subunit of oxygenase component, 42% of the activity of the wild-type enzyme, formation of cis-toluene dihydrodiol is reduced [Jiang 1996]; Y266A mutation at alpha-subunit of oxygenase component, 12% of the activity of the wild-type enzyme, formation of cis-toluene dihydrodiol is reduced [Jiang 1996]; Escherichia coli expressed mutant enzyme TDO 2-B38, in which the wild-type stop codon is replaced with a codon encoding threonine, exhibits 5.6times higher activity towards 4-picoline and about 20% more activity towards toluene than the wild-type enzyme [Sakamoto 2001]; E609L (increased activity with all substrates) [Ni 2005]; mutants SP6-1A, SP6-1G, and SP14-4H (created by error-prone PCR mutagenesis) show decreased 1-indenol production in comparison to the wild type enzyme [Zhang 2000]; mutations in the different TodT boxes affect TodT binding to the mutant promoters, overview [Lacal 2008]; introduction of a plasmid containing the entire tod operon todC1C2BADE to Pseudomonas putida T57 to enhance its ability to degrade 4-chloroaniline. The resulting strain shows 250-fold higher 4-chloroaniline degradation activity the parental strain. The recobinant strain degrades 2-chloroaniline, 3-chloroaniline, and 3,4-dichloroaniline as well as 3-chloroaniline, but not 3,5-dichloroaniline [Nitisakulkan 2013]; F366 (the mutant shows strongly reduced activity compared to the wild type enzyme) [Vila 2017]; I324F (the mutant shows reduced activity compared to the wild type enzyme) [Vila 2017]; T365N (the mutant shows slightly reduced activity compared to the wild type enzyme) [Vila 2017]
Subunits in Pseudomonas putida: monomer (1 * 46000, NADH-ferredoxinTOL reductase component, SDS-PAGE) [Subramanian 1981, Wackett 1990]; x * 52500 + x * 20800, oxygenase component, SDS-PAGE [Subramanian 1979]; the enzyme system consists of monomeric reductaseTOL, a ferredoxinTOL and a dimeric terminal oxygenase [Subramanian 1979]; monomer (1 * 15500, ferredoxinTOL component of the toluene dioxygenase, SDS-PAGE) [Subramanian 1985, Wackett 1990]; tetramer (alpha2beta2, 2 * 46000 + 2 * 15300, oxygenase component of toluene dioxygenase) [Wackett 1990]; hexamer (enzyme is a heterohexamer containing a catalytic and a structural subunit type, consists of three domains: an FAD-binding domain, an NADH-binding domain and a C-terminal domain) [Friemann 2009]; the enzyme is organized in a multicomponent Rieske non-heme iron toluene 2,3-dioxygenase enzyme system, overview [Friemann 2009]; monomer (1 x * 28000, TodT is a monomer in solution) [Lacal 2008]; in TodT, the C-terminal domain has about 65 amino acids and contains a helix-turn-helix domain [Lacal 2008]
Molecular weight in Pseudomonas putida: 46000 Da (1 * 46000, NADH-ferredoxinTOL reductase component, SDS-PAGE) [Subramanian 1981, Wackett 1990]; 46500 Da (NADH-ferredoxinTOL reductase component, gel filtration) [Subramanian 1981]; the enzyme system consists of monomeric reductaseTOL and ferredoxinTOL and a dimeric terminal oxygenase [Subramanian 1979]; 20800 Da (x * 52500 + x * 20800, oxygenase component, SDS-PAGE) [Subramanian 1979]; 52500 Da (x * 52500 + x * 20800, oxygenase component, SDS-PAGE) [Subramanian 1979]; 151000 Da (oxygenase component, gel filtration) [Subramanian 1979]; 14700 Da (ferredoxinTOL component of the toluene dioxygenase, equilibrium sedimentation) [Subramanian 1985]; 15500 Da (1 * 15500, ferredoxinTOL component of the toluene dioxygenase, SDS-PAGE) [Subramanian 1985, Wackett 1990]; three-component enzyme: 1. reductaseTOL, 2. ferredoxinTOL, 3. a complex iron-sulfur protein [Wackett 1990]; 15300 Da (alpha2beta2, 2 * 46000 + 2 * 15300, oxygenase component of toluene dioxygenase) [Wackett 1990]; 46000 Da (alpha2beta2, 2 * 46000 + 2 * 15300, oxygenase component of toluene dioxygenase) [Wackett 1990]; 28000 Da (phosphorylated TodT, gel filtration) [Lacal 2008]; 108000 Da (TodS) [Lacal 2008]
pH optimum in Pseudomonas putida: 6.6-7.5 (NADH-ferredoxinTOL reductase component) [Subramanian 1981]
pI in Pseudomonas putida: 7.8 (about, TodT) [Lacal 2008]
Storage in Pseudomonas putida: -20°C, purified NADH-ferredoxinTOL reductase component is stable for two weeks [Subramanian 1981]; 0-4°C, purified NADH-ferredoxinTOL reductase component is stable for up to 30 h [Subramanian 1981]; -20°C, ferredoxinTOL component of the toluene dioxygenase, stable for over 10 weeks [Subramanian 1985]; 0-4°C, ferredoxinTOL component of the toluene dioxygenase, stable for up to 72 h [Subramanian 1985]
Crystal structure in Pseudomonas putida: hanging drop and sitting drop vapour diffusion method using 40% (w/v) polyethylene glycol 600, 0.1 M sodium citrate pH 6.1 and 20-50 mM Fe(NH4)2(SO4) [Lee 2005]; purified recombinant enzyme system components, hanging-drop or sitting-drop vapour diffusion method, from 1.4 M ammonium sulfate, 0.1 M HEPES, pH 7.7. TDO-F crystallized in 38% PEG 8000, 0.1 M MES pH 6.1 or 37% PEG 8000, 0.1 M MES, pH 5.8. Apo-TDO-O crystallizes in 40% w/v PEG 600, 0.1 M sodium citrate, pH 5.8. Cocrystallization experiments with Fe(NH4)2(SO4)2 and toluene were performed under strict anaerobic conditions in 40% w/v PEG 600, 0.1 M sodium citrate pH 6.1, 20-50 mM Fe(NH4)2(SO4)2 and 20 mM toluene, X-ray diffraction structure determinhation and analysis at 1.2-3.2 A resolution, molecular replacement, structure modelling, overview [Friemann 2009]
Cloning in Pseudomonas putida: genes encoding the three components of the toluene dioxygenase overproduced in Escherichia coli JM109: 1. the reductaseTOL - tolA, 2. the ferredoxinTOL and 3. the two subunits of the terminal dioxygenase - todC1C2 [Zylstra 1989a]; cloned and expressed in Escherichia coli HB101 [Stephens 1989]; expression of mutant enzyme TDO 2-B38, in which the wild-type stop codon is replaced with a codon encoding Thr [Sakamoto 2001]; expressed in Escherichia coli JM109 [Bagneris 2005]; expressed in Escherichia coli strain JM109 [Bagneris 2005]; expressed in Escherichia coli DHalpha [Xu 2003]; expressed in Escherichia coli [Ni 2005, Kim 2003, Zhang 2000]; expressed in Escherichia coli strain CGSC7692 (pDTG601A) [Lee 2005]; co-overexpression of TDO-F, TDO-R, TDO-O and apo-TDO-O in Escherichia coli [Friemann 2009]; genes todC1C2BA, expression of the enzyme components todC1, C2, B, and A in Escherichia coli strain JM109 and in Rhodococcus opacus strain B-4. In Escherichia coli JM109, the yield of hydroxylated monoaromatics decreased with increasing substrate hydrophobicity, while in Rhodococcus opacus B-4, high performance in the hydroxylation of monoaromatics occurs, irrespective of substrate hydrophobicity. [Hamada 2009]; expression of wild-type TodT, C-terminal part of TodT, and TodT mutants in Escherichia coli strain BL21(DE3). Genes todS and todT are transcribed from a single promoter called PtodX once the response regulator TodT is phosphorylated by the TodS sensor kinase in response to pathway substrates [Lacal 2008]; expression of genes encoding toluene dioxygenase complex todC1C2BA in Escherichia coli [Nitisakulkan 2013]; expressed in Escherichia coli JM109 cells [Vila 2017, Vila 2016a, Froese 2014]; expressed in Escherichia coli DH5alpha cells [Nitisakulkan 2014]; expressed in Escherichia coli BL21(DE3) cells [Boyd 2015]; expression into Escherichia coli BW25113 DELTAgldA. A strongly regulated toluene dioxygenase plasmid system for the dearomatizing cis-1,2-dihydroxylation of benzene is developed. Escherichia coli BW25113 DELTAgldA strain harboring pBAD18-TDO system is a suitable platform for the production of the valuable compound cis-1,2-dihydrocatechol (DHC) at gram scale [Wissner 2021]

References:
[Subramanian 1981] Subramanian, V.; Liu, T.N.; Yeh, W.K.; Narro, M.; Gibson, D.T. Purification and properties of NADH-ferredoxinTOL reductase. A component of toluene dioxygenase from Pseudomonas putida (1981), J. Biol. Chem., 256, 2723-2730.
[Subramanian 1979] Subramanian, V.; Liu, T.N.; Yeh, W.K.; Gibson, D.T. Toluene dioxygenase: purification of an iron-sulfur protein by affinity chromatography (1979), Biochem. Biophys. Res. Commun., 91, 1131-1139.
[Wackett 1988] Wackett, L.P.; Kwart, L.D.; Gibson, D.T. Benzylic monooxygenation catalyzed by toluene dioxygenase from Pseudomonas putida (1988), Biochemistry, 27, 1360-1367.
[Yeh 1977] Yeh, W.K.; Gibson, D.T.; Liu, T.N. Toluene dioxygenase: a multicomponent enzyme system (1977), Biochem. Biophys. Res. Commun., 78, 401-410.
[Zylstra 1989a] Zylstra, G.J.; Gibson, D.T. Toluene degradation by Pseudomonas putida F1. Nucleotide sequence of the todC1C2BADE genes and their expression in Escherichia coli (1989), J. Biol. Chem., 264, 14940-14946.
[Stephens 1989] Stephens, G.M.; Sidebotham, J.M.; Mann, N.H.; Dalton, H. Cloning and expression in Escherichia coli of the toluene dioxygenase gene from Pseudomonas putida (1989), FEMS Microbiol. Lett., 57, 295-300.
[Zylstra 1989b] Zylstra, G.J.; Wackett, L.P.; Gibson, D.T. Trichloroethylene degradation by Escherichia coli containing the cloned Pseudomonas putida F1 toluene dioxygenase genes (1989), Appl. Environ. Microbiol., 55, 3162-3166.
[Subramanian 1985] Subramanian, V.; Liu, T.N.; Yeh, W.K.; Serdar, C.M.; Wackett, L.P.; Gibson, D.T. Purification and properties of ferredoxinTOL. A component of toluene dioxygenase from Pseudomonas putida F1 (1985), J. Biol. Chem., 260, 2355-2363.
[Zylstra 1988] Zylstra, G.J.; McCombie, W.R.; Gibson, D.T.; Finette, B.A. Toluene degradation by Pseudomonas putida F1: genetic organization of the tod operon (1988), Appl. Environ. Microbiol., 54, 1498-1503.
[Wackett 1990] Wackett, L.P. Toluene dioxygenase from Pseudomonas putida F1 (1990), Methods Enzymol., 188, 39-45.
[Lange 1997] Lange, C.C.; Wackett, L.P. Oxidation of aliphatic olefins by toluene dioxygenase: enzyme rates and product identification (1997), J. Bacteriol., 179, 3858-3865.
[Jiang 1999] Jiang, H.; Parales, R.E.; Gibson, D.T. The alpha subunit of toluene dioxygenase from Pseudomonas putida F1 can accept electrons from reduced FerredoxinTOL but is catalytically inactive in the absence of the beta subunit (1999), Appl. Environ. Microbiol., 65, 315-318.
[Lynch 1996] Lynch, N.A.; Jiang, H.; Gibson, D.T. Rapid purification of the oxygenase component of toluene dioxygenase from a polyol-responsive monoclonal antibody (1996), Appl. Environ. Microbiol., 62, 2133-2137.
[Jiang 1996] Jiang, H.; Parales, R.E.; Lynch, N.A.; Gibson, D.T. Site-directed mutagenesis of conserved amino acids in the alpha subunit of toluene dioxygenase: potential mononuclear non-heme iron coordination sites (1996), J. Bacteriol., 178, 3133-3139.
[Leahy 1997] Leahy, J.G.; Olsen, R.H. Kinetics of toluene degradation by toluene-oxidizing bacteria as a function of oxygen concentration, and the effect of nitrate (1997), FEMS Microbiol. Ecol., 23, 23-30.
[Lee 1995] Lee, K.; Brand, J.M.; Gibson, D.T. Stereospecific sulfoxidation by toluene and naphthalene dioxygenases (1995), Biochem. Biophys. Res. Commun., 212, 9-15.
[Li 1992] Li, S.; Wackett, L.P. Trichloroethylene oxidation by toluene dioxygenase (1992), Biochem. Biophys. Res. Commun., 185, 443-451.
[Resnick 1994] Resnick, S.M.; Torok, D.S.; Lee, K.; Brand, J.M.; Gibson, D.T. Regiospecific and stereoselective hydroxylation of 1-indanone and 2-indanone by naphthalene dioxygenase and toluene dioxygenase (1994), Appl. Environ. Microbiol., 60, 3323-3328.
[Bui 2001] Bui, V.P.; Vidar Hansen, T.; Stenstrom, Y.; Hudlicky, T.; Ribbons, D.W. A study of substrate specificity of toluene dioxygenase in processing aromatic compounds containing benzylic and/or remote chiral centers (2001), New J. Chem., 25, 116-124.
[Boyd 1998] Boyd, D.R.; Sharma, N.D.; Haughey, S.A.; Kennedy, M.A.; McMurray, B.T.; Sheldrake, G.N.; Allen, C.C.R.; Dalton, H.; Sproule, K. Toluene and naphthalene dioxygenase-catalyzed sulfoxidation of alkyl aryl sulfides (1998), J. Chem. Soc. Perkin Trans., 1, 1929-1934.
[Bowers 1999] Bowers, N.I.; Boyd, D.R.; Sharma, N.D.; Goodrich, P.A.; Groocock, M.R.; Blacker, A.J.; Goode, P.; Dalton, H. Stereoselective benzylic hydroxylation of 2-substituted indanes using toluene dioxygenase as biocatalyst (1999), J. Chem. Soc. Perkin Trans., 1, 1453-1462.
[Sakamoto 2001] Sakamoto, T.; Joern, J.M.; Arisawa, A.; Arnold, F.H. Laboratory evolution of toluene dioxygenase to accept 4-picoline as a substrate (2001), Appl. Environ. Microbiol., 67, 3882-3887.
[Bagneris 2005] Bagneris, C.; Cammack, R.; Mason, J.R. Subtle difference between benzene and toluene dioxygenases of Pseudomonas putida (2005), Appl. Environ. Microbiol., 71, 1570-1580.
[Xu 2003] Xu, Z.; Mulchandani, A.; Chen, W. Detection of benzene, toluene, ethyl benzene, and xylenes (BTEX) using toluene dioxygenase-peroxidase coupling reactions (2003), Biotechnol. Prog., 19, 1812-1815.
[Ni 2005] Ni, Y.; Chen, R.R. Lipoprotein mutation accelerates substrate permeability-limited toluene dioxygenase-catalyzed reaction (2005), Biotechnol. Prog., 21, 799-805.
[Kim 2003] Kim, J.Y.; Lee, K.; Kim, Y.; Kim, C.K.; Lee, K. Production of dyestuffs from indole derivatives by naphthalene dioxygenase and toluene dioxygenase (2003), Lett. Appl. Microbiol., 36, 343-348.
[Boyd 2003a] Boyd, D.R.; Sharma, N.D.; Bowers, N.I.; Boyle, R.; Harrison, J.S.; Lee, K.; Bugg, T.D.; Gibson, D.T. Stereochemical and mechanistic aspects of dioxygenase-catalysed benzylic hydroxylation of indene and chromane substrates (2003), Org. Biomol. Chem., 1, 1298-1307.
[Boyd 2003b] Boyd, D.R.; Sharma, N.D.; Gunaratne, N.; Haughey, S.A.; Kennedy, M.A.; Malone, J.F.; Allen, C.C.; Dalton, H. Dioxygenase-catalysed oxidation of monosubstituted thiophenes: sulfoxidation versus dihydrodiol formation (2003), Org. Biomol. Chem., 1, 984-994.
[Lee 2005] Lee, K.; Friemann, R.; Parales, J.V.; Gibson, D.T.; Ramaswamy, S. Purification, crystallization and preliminary X-ray diffraction studies of the three components of the toluene 2,3-dioxygenase enzyme system (2005), Acta crystallogr. Sect. F, 61, 669-672.
[Boyd 2006] Boyd, D.R.; Sharma, N.D.; Bowers, N.I.; Dalton, H.; Garrett, M.D.; Harrison, J.S.; Sheldrake, G.N. Dioxygenase-catalysed oxidation of disubstituted benzene substrates: benzylic monohydroxylation versus aryl cis-dihydroxylation and the meta effect (2006), Org. Biomol. Chem., 4, 3343-3349.
[Boyd 2007a] Boyd, D.R.; Sharma, N.D.; Llamas, N.M.; Coen, G.P.; McGeehin, P.K.; Allen, C.C. Chemoenzymatic synthesis of trans-dihydrodiol derivatives of monosubstituted benzenes from the corresponding cis-dihydrodiol isomers (2007), Org. Biomol. Chem., 5, 514-522.
[Ramos-Gonzalez 2003] Ramos-Gonzalez, M.I.; Ben-Bassat, A.; Campos, M.J.; Ramos, J.L. Genetic engineering of a highly solvent-tolerant Pseudomonas putida strain for biotransformation of toluene to p-hydroxybenzoate (2003), Appl. Environ. Microbiol., 69, 5120-5127.
[Morono 2004] Morono, Y.; Unno, H.; Tanji, Y.; Hori, K. Addition of aromatic substrates restores trichloroethylene degradation activity in Pseudomonas putida F1 (2004), Appl. Environ. Microbiol., 70, 2830-2835.
[Shingleton 2001] Shingleton, J.T.; Applegate, B.A.; Baker, A.J.; Sayler, G.S.; Bienkowski, P.R. Quantification of toluene dioxygenase induction and kinetic modeling of TCE cometabolism by Pseudomonas putida TVA8 (2001), Biotechnol. Bioeng., 76, 341-350.
[Lovanh 2004] Lovanh, N.; Alvarez, P.J. Effect of ethanol, acetate, and phenol on toluene degradation activity and tod-lux expression in Pseudomonas putida TOD102: evaluation of the metabolic flux dilution model (2004), Biotechnol. Bioeng., 86, 801-808.
[Woo 2000] Woo, H.; Sanseverino, J.; Cox, C.D.; Robinson, K.G.; Sayler, G.S. The measurement of toluene dioxygenase activity in biofilm culture of Pseudomonas putida F1 (2000), J. Microbiol. Methods, 40, 181-191.
[Zhang 2000] Zhang, N.; Stewart, B.G.; Moore, J.C.; Greasham, R.L.; Robinson, D.K.; Buckland, B.C.; Lee, C. Directed evolution of toluene dioxygenase from Pseudomonas putida for improved selectivity toward cis-indandiol during indene bioconversion (2000), Metab. Eng., 2, 339-348.
[Friemann 2009] Friemann, R.; Lee, K.; Brown, E.N.; Gibson, D.T.; Eklund, H.; Ramaswamy, S. Structures of the multicomponent Rieske non-heme iron toluene 2,3-dioxygenase enzyme system (2009), Acta Crystallogr. Sect. D, 65, 24-33.
[Boyd 2009] Boyd, D.R.; Sharma, N.D.; Malone, J.F.; Allen, C.C. New families of enantiopure cyclohexenone cis-diol, o-quinol dimer and hydrate metabolites from dioxygenase-catalysed dihydroxylation of phenols (2009), Chem. Commun. (Camb. ), 2009, 3633-3635.
[Hamada 2009] Hamada, T.; Maeda, Y.; Matsuda, H.; Sameshima, Y.; Honda, K.; Omasa, T.; Kato, J.; Ohtake, H. Effect of cell-surface hydrophobicity on bacterial conversion of water-immiscible chemicals in two-liquid-phase culture systems (2009), J. Biosci. Bioeng., 108, 116-120.
[Lacal 2008] Lacal, J.; Guazzaroni, M.E.; Busch, A.; Krell, T.; Ramos, J.L. Hierarchical binding of the TodT response regulator to its multiple recognition sites at the tod pathway operon promoter (2008), J. Mol. Biol., 376, 325-337.
[Busch 2010] Busch, A.; Lacal, J.; Silva-Jimenez, H.; Krell, T.; Ramos, J.L. Catabolite repression of the TodS/TodT two-component system and effector-dependent transphosphorylation of TodT as the basis for toluene dioxygenase catabolic pathway control (2010), J. Bacteriol., 192, 4246-4250.
[Boyd 2011] Boyd, D.R.; Sharma, N.D.; Stevenson, P.J.; Blain, M.; McRoberts, C.; Hamilton, J.T.; Argudo, J.M.; Mundi, H.; Kulakov, L.A.; Allen, C.C. Dioxygenase-catalysed cis-dihydroxylation of meta-substituted phenols to yield cyclohexenone cis-diol and derived enantiopure cis-triol metabolites (2011), Org. Biomol. Chem., 9, 1479-1490.
[Clingenpeel 2012] Clingenpeel, S.; Moan, J.; McGrath, D.; Hungate, B.; Watwood, M. Stable carbon isotope fractionation in chlorinated ethene degradation by bacteria expressing three toluene oxygenases (2012), Front. Microbiol., 3, 63.
[Nitisakulkan 2013] Nitisakulkan, T.; Oku, S.; Kudo, D.; Nakashimada, Y.; Tajima, T.; Vangnai, A.; Kato, J. Degradation of chloroanilines by toluene dioxygenase from Pseudomonas putida T57 (2013), J. Biosci. Bioeng., 117, 292-297.
[Vila 2017] Vila, M.; Umpierrez, D.; Veiga, N.; Seoane, G.; Carrera, I.; Rodriguez Giordano, S. Site-directed mutagenesis studies on the toluene dioxygenase enzymatic system Role of phenylalanine 366, threonine 365 and isoleucine 324 in the chemo-, regio-, and stereoselectivity (2017), Adv. Synth. Catal., 359, 2149-2157 .
[Vila 2016a] Vila, M.A.; Pazos, M.; Iglesias, C.; Veiga, N.; Seoane, G.; Carrera, I. Toluene dioxygenase-catalysed oxidation of benzyl azide to benzonitrile mechanistic insights for an unprecedented enzymatic transformation (2016), ChemBioChem, 17, 291-295 .
[Nitisakulkan 2014] Nitisakulkan, T.; Oku, S.; Kudo, D.; Nakashimada, Y.; Tajima, T.; Vangnai, A.; Kato, J. Degradation of chloroanilines by toluene dioxygenase from Pseudomonas putida T57 (2014), J. Biosci. Bioeng., 117, 292-297 .
[Vila 2016b] Vila, M.; Umpierrez, D.; Seoane, G.; Rodriguez, S.; Carrera, I.; Veiga, N. Computational insights into the oxidation of mono- and 1,4 disubstituted arenes by the toluene dioxygenase enzymatic complex (2016), J. Mol. Catal. B, 133, 5410-5419 .
[Hoering 2016] Hoering, P.; Rothschild-Mancinelli, K.; Sharma, N.; Boyd, D.; Allen, C. Oxidative biotransformations of phenol substrates catalysed by toluene dioxygenase A molecular docking study (2016), J. Mol. Catal. B, 134, 396-406 .
[Boyd 2015] Boyd, D.R.; Sharma, N.D.; Malone, J.F.; McIntyre, P.B.; McRoberts, C.; Floyd, S.; Allen, C.C.; Gohil, A.; Coles, S.J.; Horton, P.N.; Stevenson, P.J. Toluene dioxygenase-catalyzed synthesis and reactions of cis-diol metabolites derived from 2- and 3-methoxyphenols (2015), J. Org. Chem., 80, 3429-3439 .
[Froese 2014] Froese, J.; Endoma-Arias, M.; Hudlicky, T. Processing of o-halobenzoates by toluene dioxygenase. The role of the alkoxy functionality in the regioselectivity of the enzymatic dihydroxylation reaction (2014), Org. Process Res. Dev., 18, 801-809 .
[Wissner 2021] Wissner, J.L.; Ludwig, J.; Escobedo-Hinojosa, W.; Hauer, B. An enhanced toluene dioxygenase platform for the production of cis-1,2-dihydrocatechol in Escherichia coli BW25113 lacking glycerol dehydrogenase activity (2021), J. Biotechnol., 325, 380-388 .